# polysaccharide biosynthesis protein VpsP
KEGG ortholog K20949
Symbol: vpsP

Pathways
* Biofilm formation - Vibrio cholerae (map05111)

References
* Yildiz FH and Schoolnik GK. Vibrio cholerae O1 El Tor: identification of a gene cluster required for the rugose colony type, exopolysaccharide production, chlorine resistance, and biofilm formation. Proc Natl Acad Sci U S A 96:4028-33 (1999) doi:10.1073/pnas.96.7.4028
* Fong JC et al. Role of Vibrio polysaccharide (vps) genes in VPS production, biofilm formation and Vibrio cholerae pathogenesis. Microbiology 156:2757-69 (2010) doi:10.1099/mic.0.040196-0
